Curated chemical-gene interactions, Comparative Toxicogenomics Database
Organism: Rattus norvegicus

The compound results in increased expression of mRNA:
- Sod1, Sod2 (PMID 29520721)

Effects on cell and tissue processes:
- the compound inhibits the reaction [[Rotenone affects lipid catabolic process] which results in increased abundance of Malondialdehyde], in Substantia Nigra (PMID 29520721)
- the compound inhibits the reaction [[Rotenone affects lipid catabolic process] which results in increased abundance of Malondialdehyde], in Cerebral Cortex (PMID 29520721)
- the compound inhibits the reaction [[Rotenone affects lipid catabolic process] which results in increased abundance of Malondialdehyde], in Corpus Striatum (PMID 29520721)
- the compound inhibits the reaction [Rotenone results in decreased locomotion involved in locomotory behavior] (PMID 29520721)
- the compound inhibits the reaction [Rotenone results in decreased memory] (PMID 29520721)
- the compound inhibits the reaction [[Rotenone affects NADH dehydrogenase (ubiquinone) activity] which results in decreased metabolism of Oxygen], in Substantia Nigra, Mitochondria (PMID 29520721)
- the compound inhibits the reaction [[Rotenone affects NADH dehydrogenase (ubiquinone) activity] which results in decreased metabolism of Oxygen], in Cerebral Cortex, Mitochondria (PMID 29520721)
- [the compound co-treated with Rotenone] results in increased superoxide dismutase activity, in Corpus Striatum (PMID 29520721)
- the compound inhibits the reaction [Rotenone results in decreased superoxide dismutase activity], in Substantia Nigra (PMID 29520721)
- the compound inhibits the reaction [Rotenone results in decreased superoxide dismutase activity], in Cerebral Cortex (PMID 29520721)

Compound: Anacardic Acids (MeSH D048729)
